# GNAS (GNAS complex locus)

Organism: Homo sapiens
Source: CollecTRI2
Regulator class: candidate transcription cofactor
Content: signed links from curated resources and from text mining of abstracts (ExTRI2); counts in brackets are statements of an increase or a decrease

Activated targets (36):
- BIRC5 (baculoviral IAP repeat containing 5): ExTRI2; PMID 35872041
- BMP2 (bone morphogenetic protein 2): ExTRI2; PMID 31148202
- CCNE1 (cyclin E1): ExTRI2 (3 up, 0 down); PMID 32036696, 26386161
- CDK2 (cyclin dependent kinase 2): ExTRI2 (3 up, 1 down); PMID 32036696, 26386161
- CEBPA (CCAAT enhancer binding protein alpha): ExTRI2; PMID 22511293
- CEBPB (CCAAT enhancer binding protein beta): ExTRI2; PMID 22511293
- CNN1 (calponin 1): ExTRI2; PMID 28043906
- CREB1 (cAMP responsive element binding protein 1): ExTRI2 (2 up, 0 down); PMID 34907172, 28043906, 12966313
- CREM (cAMP responsive element modulator): ExTRI2; PMID 12119268
- FHL1 (four and a half LIM domains 1): ExTRI2; PMID 14623810
- FOS (Fos proto-oncogene, AP-1 transcription factor subunit): ExTRI2; PMID 29471062
- FOXF1 (forkhead box F1): ExTRI2 (2 up, 0 down); PMID 28043906
- GAST (gastrin): ExTRI2 (3 up, 1 down); PMID 23956044, 28694163, 37257047
- GC (GC vitamin D binding protein): ExTRI2 (2 up, 0 down); PMID 7840642, 7948043
- GFAP (glial fibrillary acidic protein): ExTRI2 (2 up, 0 down); PMID 27080240
- GPHA2 (glycoprotein hormone subunit alpha 2): ExTRI2; PMID 28043906
- IL7 (interleukin 7): ExTRI2; PMID 18957542
- IRS2 (insulin receptor substrate 2): ExTRI2; PMID 18029451
- LIF (LIF interleukin 6 family cytokine): ExTRI2; PMID 8913777
- MYH11 (myosin heavy chain 11): ExTRI2; PMID 28043906
- MYLK (myosin light chain kinase): ExTRI2; PMID 28043906
- NFATC1 (nuclear factor of activated T cells 1): ExTRI2; PMID 28338087
- NPY (neuropeptide Y): ExTRI2; PMID 18539096
- NRIP1 (nuclear receptor interacting protein 1): ExTRI2; PMID 37482187
- PLVAP (plasmalemma vesicle associated protein): ExTRI2 (2 up, 0 down); PMID 35721211
- POSTN (periostin): ExTRI2; PMID 18799196
- PTCH1 (patched 1): ExTRI2; PMID 31452264
- PTH1R (parathyroid hormone 1 receptor): ExTRI2; PMID 26598522
- REN (renin): ExTRI2; PMID 22124804, 17922144
- SLC6A4 (solute carrier family 6 member 4): ExTRI2; PMID 27509352
- SP7 (Sp7 transcription factor): ExTRI2; PMID 31148202
- STAT3 (signal transducer and activator of transcription 3): ExTRI2 (3 up, 0 down); PMID 32123532
- TPH2 (tryptophan hydroxylase 2): ExTRI2; PMID 27509352
- UCP1 (uncoupling protein 1): ExTRI2 (2 up, 1 down); PMID 27653320, 32375048, 37482187
- UCP2 (uncoupling protein 2): ExTRI2; PMID 14623810
- VEGFA (vascular endothelial growth factor A): ExTRI2; PMID 28775003

Repressed targets (19):
- BGLAP (bone gamma-carboxyglutamate protein): ExTRI2; PMID 22511293
- CAT (catalase): ExTRI2; PMID 18418439
- CCND1 (cyclin D1): ExTRI2; PMID 28338087
- CTNNB1 (catenin beta 1): ExTRI2; PMID 28338087
- FGF23 (fibroblast growth factor 23): ExTRI2 (1 up, 2 down); PMID 6550714, 26671181
- GLA (galactosidase alpha): ExTRI2; PMID 31452264
- IL6 (interleukin 6): ExTRI2 (2 up, 3 down); PMID 9661072, 32123532
- MSX2 (msh homeobox 2): ExTRI2; PMID 22511293
- PPARG (peroxisome proliferator activated receptor gamma): ExTRI2 (1 up, 2 down); PMID 19460852, 22511293
- RUNX2 (RUNX family transcription factor 2): ExTRI2 (1 up, 2 down); PMID 31148202, 22511293, 31452264
- SFRP4 (secreted frizzled related protein 4): ExTRI2; PMID 28338087
- SHH (sonic hedgehog signaling molecule): ExTRI2; PMID 34162750
- SIK1 (salt inducible kinase 1): ExTRI2; PMID 29941929
- SMO (smoothened, frizzled class receptor): ExTRI2; PMID 31452264
- SOST (sclerostin): ExTRI2 (1 up, 4 down); PMID 30266511, 28338087, 27653320, 21804192
- SPP1 (secreted phosphoprotein 1): ExTRI2; PMID 31452264
- SYK (spleen associated tyrosine kinase): ExTRI2; PMID 10542252
- TWIST1 (twist family bHLH transcription factor 1): ExTRI2; PMID 24634508
- YAP1 (Yes1 associated transcriptional regulator): ExTRI2 (0 up, 2 down); PMID 36479975, 34162750

Targets with no sign in the literature, given a positive sign by the database's default rules (8):
- MYH6 (myosin heavy chain 6): ExTRI2; PMID 26811901
- G6PC1 (glucose-6-phosphatase catalytic subunit 1): ExTRI2; PMID 28260721
- GPA33 (glycoprotein A33): ExTRI2; PMID 20531296
- CSF3 (colony stimulating factor 3): ExTRI2; PMID 23160461
- BMP10 (bone morphogenetic protein 10): ExTRI2; PMID 34907172
- GPR34 (G protein-coupled receptor 34): ExTRI2; PMID 20852621
- AQP2 (aquaporin 2): ExTRI2; PMID 25520007
- PLN (phospholamban): ExTRI2; PMID 18418439
